Reaction: NAD+ + cis-3-(Carboxy-ethyl)-3,5-cyclo-hexadiene-1,2-diol <-> NADH + H+ + 3-(2,3-Dihydroxyphenyl)propanoate (SABIO-RK)